CLEC12a is an inhibitory receptor for uric acid crystals (Human)
GO-CAM causal activity model. Organism: Homo sapiens.

Activities in causal order:
1. pattern recognition receptor activity, enabled by CLEC12A [PMID 24631154]
   input: PTPN6 [PMID 37339805]
   occurs in: plasma membrane [PMID 14739280]
   part of: negative regulation of inflammatory response [PMID 24631154]
   small-molecule activator (+): monosodium urate (located in extracellular region)
   directly positively regulates (+) step 2 (PTPN6 protein tyrosine phosphatase activity) [PMID 24631154]

2. protein tyrosine phosphatase activity, enabled by PTPN6 [PMID 29925997]
   input: SYK [PMID 10072516]
   occurs in: plasma membrane [PMID 23896411]
   part of: negative regulation of inflammatory response [PMID 27830702]
   directly negatively regulates (-) step 3 (SYK protein tyrosine kinase activity) [PMID 29925997]

3. protein tyrosine kinase activity, enabled by SYK [PMID 23071339, PMID 34634301]
   occurs in: cytoplasm [PMID 23071339]
   part of: positive regulation of inflammatory response [PMID 26708990]
Other statements:
- extracellular region

Gene products: CLEC12A, PTPN6, SYK